Immune Checkpoint Inhibitors
Homo sapiens, Comparative Toxicogenomics Database, MeSH D000082082

Interactions in context:
- CD74 affects the susceptibility to Immune Checkpoint Inhibitors (PMID 34797429)
- MIF affects the susceptibility to Immune Checkpoint Inhibitors (PMID 34797429)
